SNORD14A (Homo sapiens): relations recorded in Comparative Toxicogenomics Database

SNORD14A is affected by Lactic Acid [PMID 30851411]; temozolomide [PMID 31758290].